Euthailol A, Euthailol B, Euthailol C, Euthailol D and 1 more biosynthetic gene cluster from Streptomyces sp. N2458, Streptomyces euthainensis N2458 (MIBiG BGC0003194)

Organism: Streptomyces sp. N2458, Streptomyces euthainensis N2458 (NCBI taxon 3345088)
Biosynthetic class: terpene, Diterpene (precursor GGPP; prenyltransferases eutA; synthases or cyclases eutB)
Locus: PQ240601, positions 1-9078. Evidence linking the locus to the compound: Heterologous expression [doi:10.1021/acschembio.4c00413]
Annotation: completeness complete, quality questionable.

Compounds
- Euthailol A: C20H32O3, 320.2400 Da; SMILES C/C(CC1)=C\[C@]2([H])[C@@]([C@@]3(CO3)C)([H])CC[C@H](C)[C@@]2([H])CC[C@@H](CO)C1=O; structure evidence: NMR [doi:10.1021/acschembio.4c00413]
- Euthailol B: C20H34O4, 338.2500 Da; SMILES C/C(CC1)=C\[C@]2([H])[C@@](C(CO)(O)C)([H])CC[C@H](C)[C@@]2([H])CC[C@@H](CO)C1=O; structure evidence: NMR [doi:10.1021/acschembio.4c00413]
- Euthailol C: C20H32O3, 320.2400 Da; SMILES C/C(CC1)=C\[C@]2([H])[C@@](C(CO)=C)([H])CC[C@H](C)[C@@]2([H])CC[C@@H](CO)C1=O; structure evidence: NMR [doi:10.1021/acschembio.4c00413]
- Euthailol D: C20H32O2, 304.2400 Da; SMILES C/C1=C\[C@]2([H])[C@@](C(CO)=C)([H])CC[C@H](C)[C@@]2([H])CC/C(C)=C/C(O)C1; bioactivity: Antibacterial ; structure evidence: NMR [doi:10.1021/acschembio.4c00413]
- Euthailol F: C20H32O2, 304.2400 Da; SMILES C/C(CC1)=C\[C@]2([H])[C@@]([C@@]3(CO3)C)([H])CC[C@H](C)[C@@]2([H])CC[C@@H](C)C1=O; bioactivity: Weak antibacerial activity; structure evidence: NMR [doi:10.1021/acschembio.4c00413]

Annotated genes
- eutB (XHA97322.1): Terpene cyclase
- eutA (XHA97316.1): Geranyl geranyl diphosphate synthase
- eutC (XHA97317.1): putative isomerase-oxygenase
- eutD (XHA97318.1): Cytochrome P450 monooxygenase

Enzyme order: eutA->eutB->eutC, eutD => Euthailol A (C/C(CC1)=C\[C@]2([H])[C@@]([C@@]3(CO3)C)([H])CC[C@H](C)[C@@]2([H])CC[C@@H](CO)C1=O), Euthailol 1; Euthailol B (C/C(CC1)=C\[C@]2([H])[C@@](C(CO)(O)C)([H])CC[C@H](C)[C@@]2([H])CC[C@@H](CO)C1=O), Euthailol 2; euthailol C (C/C(CC1)=C\[C@]2([H])[C@@](C(CO)=C)([H])CC[C@H](C)[C@@]2([H])CC[C@@H](CO)C1=O), Euthailol 3; Euthailol D (C/C1=C\[C@]2([H])[C@@](C(CO)=C)([H])CC[C@H](C)[C@@]2([H])CC/C(C)=C/C(O)C1), Euthailol 4; Euthailol F (C/C(CC1)=C\[C@]2([H])[C@@]([C@@]3(CO3)C)([H])CC[C@H](C)[C@@]2([H])CC[C@@H](C)C1=O), Euthailol 6 [doi:10.1021/acschembio.4c00413]

References: doi:10.1021/acschembio.4c00413